acetate and ATP formation from acetyl-CoA I

Organisms with evidence: Fructilactobacillus sanfranciscensis, Clostridium acetobutylicum, Escherichia coli str. K-12 substr. MG1655, Mycoplasmoides pneumoniae M129, Paracoccus denitrificans, Roseovarius nubinhibens ISM, Chlamydomonas reinhardtii, Thermotoga maritima, Salmonella enterica subsp. enterica serovar Typhimurium str. LT2, Clostridium kluyveri, Methanosarcina thermophila, Acetoanaerobium sticklandii, Clostridium acetobutylicum ATCC 824
Source: MetaCyc

Reaction steps:
1. phosphate + acetyl-CoA <=> acetyl phosphate + coenzyme A (EC 2.3.1.8; PHOSACETYLTRANS-RXN)
   enzyme: phosphotransacetylase [Lactobacillus sanfranciscensis], encoded by pta (Q9F1X6)
   enzyme: phosphotransacetylase [Clostridium acetobutylicum], encoded by pta (CA_C1742); activated by K+, ammonium; inhibited by Na+
   enzyme: phosphate acetyltransferase [Escherichia coli], encoded by pta (b2297); activated by phosphoenolpyruvate, pyruvate; inhibited by NADH (noncompetitive), pyruvate, NADPH (noncompetitive), phosphoenolpyruvate, ATP (noncompetitive), ADP (noncompetitive); located in cytosol
   enzyme: phosphotransacetylase, gene not recorded; cofactors: K+; inhibited by phosphate, Na+, sulfate, arsenate
   enzyme: phosphate acetyltransferase [Mycoplasma pneumoniae], encoded by pta (MPN_428); located in cytosol
   enzyme: phosphotransacetylase, gene not recorded
   enzyme: phosphate acetyltransferase [Paracoccus denitrificans], encoded by pta (P39197)
   enzyme: phosphate acetyltransferase, gene not recorded
   enzyme: phosphate acetyltransferase [Roseovarius nubinhibens], encoded by pta (A3SR26)
   enzyme: phosphate acetyltransferase [Escherichia coli], encoded by eutD (b2458); activated by pyruvate; located in cytosol
   enzyme: phosphate acetyltransferase [Chlamydomonas reinhardtii], encoded by PAT2 (A8IZZ9); located in chloroplast
   enzyme: phosphate acetyltransferase [Thermotoga maritima], encoded by pta (TM_1130); activated by Mg2+, ammonium chloride; inhibited by ammonium sulfate; located in cytosol
   enzyme: phosphate acetyltransferase [Salmonella enterica], encoded by pduL (STM2047)
   enzyme: phosphate acetyltransferase [Clostridium kluyveri], encoded by pta (A5N801)
   enzyme: phosphate acetyltransferase [Methanosarcina thermophila], encoded by pta; located in plasma membrane
2. ADP + acetyl phosphate <=> ATP + acetate (EC 2.7.2.15, 2.7.2.1; ACETATEKIN-RXN)
   enzyme: acetate kinase [Salmonella enterica], encoded by eutP (STM2469), eutQ (STM2468)
   enzyme: acetate kinase, gene not recorded
   enzyme: acetate kinase [[Clostridium] sticklandii], encoded by ackA (E3PRH0)
   enzyme: acetate kinase [Escherichia coli], encoded by purT (b1849); located in cytosol
   enzyme: acetate kinase [Thermotoga maritima], encoded by ackA (TM_0274); cofactors: Mn2+; located in cytosol
   enzyme: acetate kinase [Clostridium acetobutylicum], encoded by ackA (CA_C1743); cofactors: Mn2+; inhibited by p-hydroxymercuribenzoate, Hg2+
   enzyme: acetate kinase, gene not recorded (protein Ack); cofactors: Mg2+; inhibited by phenylglyoxal, diethylpyrocarbonate
   enzyme: acetate kinase, gene not recorded; activated by Mg2+ (allosteric)
   enzyme: acetate kinase [Escherichia coli], encoded by ackA (b2296); cofactors: Mg2+; inhibited by p-chloromercuribenzoate; located in cytosol
   enzyme: acetate kinase [Chlamydomonas reinhardtii], encoded by ACK1 (A8J000); located in chloroplast
   enzyme: acetate kinase [Clostridium kluyveri], encoded by ackA (CKL_1391)
   enzyme: acetate kinase [Mycoplasma pneumoniae], encoded by ackA (MPN_533); located in cytosol
   enzyme: acetate kinase [Methanosarcina thermophila], encoded by ack

Genes (10): pta, eutD, PAT2, pduL, eutP, ackA, purT, ACK1, eutQ, ack

Identifier: PWY0-1312
Synonyms: acetic acid formation from acetyl-CoA I
Pathway class: Fermentation to Acetate
Part of: superpathway of acetate utilization and formation; mixed acid fermentation; pyruvate fermentation to acetate I; pyruvate fermentation to acetate and (S)-lactate I; superpathway of N-acetylneuraminate degradation; superpathway of L-alanine fermentation (Stickland reaction); superpathway of L-lysine degradation; pyruvate fermentation to acetate IV; pyruvate fermentation to acetate VII; acetyl-CoA fermentation to butanoate; superpathway of Clostridium acetobutylicum acidogenic fermentation; superpathway of Clostridium acetobutylicum acidogenic and solventogenic fermentation; superpathway of methanogenesis
Expected taxonomic range: Chlorophyta; Archaea; Bacteria
